Organism: Escherichia coli O157:H7

Member: Guanosine-inosine kinase, gene gsk (Z0596), UniProt P0AEW8, EC 2.7.1.73
  guanosine + ATP = GMP + ADP + H(+) [RHEA:27710]
  inosine + ATP = IMP + ADP + H(+) [RHEA:21140]
  Cofactors: Mg(2+)
  Evidence for the pathway: by sequence model

Sub-pathway: GMP from guanine
Step 1 of 1: Xanthine-guanine phosphoribosyltransferase, gene gpt (Z0299), UniProt P0A9M6, EC 2.4.2.-, 2.4.2.22
  guanine + 5-phospho-alpha-D-ribose 1-diphosphate => GMP + diphosphate [RHEA:25424]
  xanthine + 5-phospho-alpha-D-ribose 1-diphosphate => XMP + diphosphate [RHEA:10800]
  hypoxanthine + 5-phospho-alpha-D-ribose 1-diphosphate => IMP + diphosphate [RHEA:17973]
  Cofactors: Mg(2+)
  Location: Cell inner membrane; Peripheral membrane protein
  Function: Purine salvage pathway enzyme that catalyzes the transfer of the ribosyl-5-phosphate group from 5-phospho-alpha-D-ribose 1-diphosphate (PRPP) to the N9 position of the 6-oxopurines guanine and xanthine to form the corresponding ribonucleotides GMP (guanosine 5'-monophosphate) and XMP (xanthosine 5'-monophosphate), with the release of PPi. To a lesser extent, also acts on hypoxanthine.
  Evidence for the pathway: by sequence model

Pathway: GMP biosynthesis via salvage pathway (purine metabolism) in Escherichia coli O157:H7.
